Data on one enzyme class from the literature (BRENDA) (part 8 of 11)
Reaction: (S)-malate + NAD+ = oxaloacetate + NADH + H+

Richard, S.B.; Madern, D.; Garcin, E.; Zaccai, G. Halophilic adaptation: novel solvent protein interactions observed in the 2.9 and 2.6 A resolution structures of the wild type and a mutant of malate dehydrogenase from Haloarcula marismortui (2000), Biochemistry, 39, 992-1000.
Organisms: Haloarcula marismortui, Haloarcula marismortui DSM 3752
Substrates and products: oxaloacetate + NADH + H+ -> (S)-malate + NAD+ [Haloarcula marismortui, Haloarcula marismortui DSM 3752]
Variants: E267R (the numbering is not equivalent to the numbering of UniProt. The E267R mutation points into a central ordered water cavity, disrupting protein-solvent interactions. The mutant enzyme requires higher concentrations of the solvent salt for stability similar to that of the wild type) [Haloarcula marismortui]; R207S/R292S (the numbering is not equivalent to the numbering of UniProt. The active tetrameric mutant enzyme R207S/R292S dissociates under certain conditions to active dimers and under other conditions to inactive dimers. These dimers further dissociate into folded monomers which eventually unfold. The mutant enzyme requires higher salt concentrations than the wild type for stability. Thermal inactivation starts at 35°C, whereas the wild type is stable up to 60°C. At 4 M NaCl (pH 8) the kinetics of unfolding of the mutant is measured by following the fluorescence emission during incubation at various temperatures. The process is biphasic between 35 and 48 °C, while the thermal deactivation kinetics of the wild type protein is first-order) [Haloarcula marismortui]
Subunits: dimer (in the wild type the dimeric enzyme form is very unstable under low-salt conditions. The R207S/R292S mutation stabilizes the dimer sufficiently so that it can be observed and studied. The R207S/R292S mutant enzyme dissociates into dimers at 2 M NaCl, or at very low protein concentrations in 4 M NaCl above pH 7. This dimer is as active as the wild type tetramer at pH 8 but loses its activity at pH 7, without large changes in structure or association state) [Haloarcula marismortui]; monomer (the monomer is in an inactive molten globule-like state, which can be reactivated through a structural change induced by NADH binding that allows it to associate into active dimers) [Haloarcula marismortui]; tetramer (stabilized by ordered water molecule networks and intersubunit complex salt bridges locked in by bound solvent chloride and sodium ions) [Haloarcula marismortui]; tetramer (the active tetrameric mutant enzyme R207S/R292S dissociates under certain conditions to active dimers and under other conditions to inactive dimers. These dimers further dissociate into folded monomers which eventually unfold. In 4 M NaCl (pH 8) and for the protein concentration range above 5 mg/ml, the R207S/R292S mutant enzyme is predominantly a tetramer) [Haloarcula marismortui]
pH optimum: 8 (assay at) [Haloarcula marismortui]
Temperature optimum: 25 °C (assay at) [Haloarcula marismortui]
Thermal stability: 45 °C (30 min, 50% loss of activity, mutant enzyme R207S/R292S) [Haloarcula marismortui]; 75 °C (30 min, 50% loss of activity, wild-type enzyme) [Haloarcula marismortui]
Crystal structure: the structure of the mutant E267R apoenzyme is determined to 2.6 A resolution and the structure of the wild-type apoenzyme is determined to 2.9 A resolution [Haloarcula marismortui]
Cloning: wild-type and E267R protein are overexpressed in Escherichia coli [Haloarcula marismortui]

Ebel, C.; Costenaro, L.; Pascu, M.; Faou, P.; Kernel, B.; Proust-De Martin, F.; Zaccai, G. Solvent interactions of halophilic malate dehydrogenase (2002), Biochemistry, 41, 13234-13244.
Organisms: Haloarcula marismortui
Stability: Ca2+, Mg2+, Li+, NH4+, Na+, K+, Rb+ and Cs+ stabilize the enzyme in order of decreasing efficiency; protein-solvent interactions modulate through different mechanisms protein stabilization at high salt

Madern, D.; Pfister, C.; Zaccai, G. Mutation at a single acidic amino acid enhances the halophilic behaviour of malate dehydrogenase from Haloarcula marismortui in physiological salts (1995), Eur. J. Biochem., 230, 1088-1095.
Organisms: Haloarcula marismortui, Haloarcula marismortui DSM 3752
Substrates and products: oxaloacetate + NADH + H+ -> (S)-malate + NAD+ [Haloarcula marismortui, Haloarcula marismortui DSM 3752]
Cofactors: NADH [Haloarcula marismortui]
Variants: E243R (mutation does not affect enzyme activity. The mutant enzyme is more halophilic than the wild-type protein. It is more sensitive to temperature and requires significantly higher concentrations of NaCl or KCl for equivalent stability) [Haloarcula marismortui]
pH optimum: 8 (assay at) [Haloarcula marismortui]
Temperature optimum: 25 °C (assay at) [Haloarcula marismortui]
Thermal stability: 63 °C (t1/2 is 510 min for the wild-type enzyme and 15 min for mutant enzyme E243R) [Haloarcula marismortui]
Stability: in KCl at 25°C, 50% residual activity is observed after 24 h for mutant enzyme E243R in 2.3 M salt, compared to 1.3 M salt for wild-type enzyme. In KCl at 4°C, the mutant shows 50% stability in 1.1 M salt [Haloarcula marismortui]
Cloning: overexpression in Escherichia coli [Haloarcula marismortui]

Madern, D.; Zaccai, G. Stabilisation of halophilic malate dehydrogenase from Haloarcula marismortui by divalent cations - effects of temperature, water isotope, cofactor and pH (1997), Eur. J. Biochem., 249, 607-611.
Organisms: Haloarcula marismortui
Substrates and products: oxaloacetate + NADH + H+ -> (S)-malate + NAD+
pH optimum: 7 (assay at)
Temperature optimum: 25 °C (assay at)
Thermal stability: -10-35 °C (at MgCl concentrations below 0.5 M or CaCl concentrations below 0.35 M, the stability of the protein increases with decreasing temperature down to -10°C. At higher concentrations (0.8-1.5 M MgCl2 or 0.5-1.0 M CaCl2), the curves are bell-shaped with symmetric decreases in stability around 4°C)
Stability: at 10 mM MgCl2, residual activity after 24 h in H2O is less than 20% at 4°C, whereas in D2O the protein is stable with 100% residual activity; at 4°C, the protein at pH 7.0 is stable between 0.5 M and 0.9 M MgCl2. At pH 8.0, it is stable between 0.05 M and 1.2 M MgCl2

Piera-Velázquez, S.; Marhuenda-Egea, F.; Cadenas, E. Increased stability of malate dehydrogenase from Halobacterium salinarum at low salt concentration in reverse micelles (2002), Extremophiles, 6, 407-412.
Organisms: Halobacterium salinarum, Halobacterium salinarum NRC 36014
Substrates and products: oxaloacetate + NADH + H+ -> (S)-malate + NAD+ [Halobacterium salinarum, Halobacterium salinarum NRC 36014]
pH optimum: 7.3 (assay at) [Halobacterium salinarum]
Temperature optimum: 35 °C (assay at) [Halobacterium salinarum]
Stability: reverse micelles of hexadecyltrimethylammonium bromide in cyclohexane with 1-butanol as co-surfactant provide a microenvironment that allows a much greater stability of the enzyme compared with an aqueous medium. The half-life of the enzyme dissolved in buffer with 1 M NaCl is 12-50 days in reverse micelles (depending on the various conditions), in contrast to only about 1 day in aqueous medium at 25°C. [Halobacterium salinarum]; the enzyme is more stable at 1 M that at 0.5 M NaCl [Halobacterium salinarum]

Bonnete, F.; Madern, D.; Zaccai, G. Stability against denaturation mechanisms in halophilic malate dehydrogenase "adapt" to solvent conditions (1994), J. Mol. Biol., 244, 436-447.
Organisms: Haloarcula marismortui
Stability: stability increases with increasing salt concentration, and when D2O replaces H2O. Below 10°C, it is stable in approximately 0.1 M NaCl/2H2O

Irimia, A.; Ebel, C.; Madern, D.; Richard, S.B.; Cosenza, L.W.; Zaccai, G.; Vellieux, F.M. The oligomeric states of Haloarcula marismortui malate dehydrogenase are modulated by solvent components as shown by crystallographic and biochemical studies (2003), J. Mol. Biol., 326, 859-873.
Organisms: Haloarcula marismortui, Haloarcula marismortui DSM 3752
Substrates and products: oxaloacetate + NADH + H+ -> (S)-malate + NAD+ [Haloarcula marismortui, Haloarcula marismortui DSM 3752]
Cofactors: NADH [Haloarcula marismortui]
Variants: R207S/R292S (the numbering is not equivalent to the numbering of UniProt. The mutations, located at the dimer-dimer interface, disrupt two inter-dimeric salt bridge clusters that are essential for wild-type tetramer stabilisation. Association of active dimers into tetramers is weakened) [Haloarcula marismortui]
Subunits: dimer (wild-type enzyme and R207S/R292S mutant enzyme can both exist as dimeric species depending on solvent conditions. F- and SO42-, as well as the NADH cofactor, stabilize the dimeric form of the wild-type protein) [Haloarcula marismortui]
pH optimum: 8 (assay at) [Haloarcula marismortui]
Temperature optimum: 20 °C (assay at) [Haloarcula marismortui]
Crystal structure: sitting drop reverse vapour diffusion method, crystal structure of the R207S/R292S mutant of malate dehydrogenase is solved at 1.95 A [Haloarcula marismortui]
Cloning: expression in Escherichia coli [Haloarcula marismortui]

Tehei, M.; Madern, D.; Pfister, C.; Zaccai, G. Fast dynamics of halophilic malate dehydrogenase and BSA measured by neutron scattering under various solvent conditions influencing protein stability (2001), Proc. Natl. Acad. Sci. USA, 98, 14356-14361.
Organisms: Haloarcula marismortui
Stability: fast dynamics of the enzyme is measured by neutron scattering under various solvent conditions influencing protein stability
Cloning: expression in Escherichia coli

Gharib, G.; Rashid, N.; Bashir, Q.; Gardner, Q.T.; Akhtar, M.; Imanaka, T. Pcal_1699, an extremely thermostable malate dehydrogenase from hyperthermophilic archaeon Pyrobaculum calidifontis (2016), Extremophiles, 20, 57-67.
Organisms: Pyrobaculum calidifontis, Pyrobaculum calidifontis JCM 11548
Substrates and products: oxaloacetate + NADH + H+ -> (S)-malate + NAD+ [Pyrobaculum calidifontis, Pyrobaculum calidifontis JCM 11548]
Cofactors: no activity with NADPH [Pyrobaculum calidifontis]; NADH [Pyrobaculum calidifontis]
Metals and ions: enzyme is not dependent on any metal ions [Pyrobaculum calidifontis]
Inhibitors (-): guanidine hydrochloride (in the presence of 4 M guanidine hydrochloride enzyme structure is unfolded with complete loss of enzyme activity) [Pyrobaculum calidifontis]; urea cannot induce complete unfolding and inactivation of Pcal_1699 even at a final concentration of 8 M. Not inhibitory: EDTA Triton X-100, TWeen-20, dithiothreitol, glycerol [Pyrobaculum calidifontis]; sodium dodecylsulfate (0.1%, 70% loss of activity, 1%, complete loss of activity) [Pyrobaculum calidifontis]
KM: 0.23 mM for oxaloacetate (pH 10, 55°C) [Pyrobaculum calidifontis]
kcat: 77 s-1 for oxaloacetate (pH 10, 55°C) [Pyrobaculum calidifontis]
Subunits: tetramer (4 * 33292, calculated, 4 * 35086, MALDI-TOF) [Pyrobaculum calidifontis]
Molecular weight: 33292 Da (4 * 33292, calculated, 4 * 35086, MALDI-TOF) [Pyrobaculum calidifontis]; 35086 Da (4 * 33292, calculated, 4 * 35086, MALDI-TOF) [Pyrobaculum calidifontis]; 140000 Da (gel filtration) [Pyrobaculum calidifontis]
pH optimum: 10 (carbonate-bicarbonate buffer) [Pyrobaculum calidifontis]
Temperature optimum: 90 °C [Pyrobaculum calidifontis]
pI: 6.9 (calculated) [Pyrobaculum calidifontis]
Thermal stability: 98 °C (more than 90% residual activity after 6 h in boiling water. No significant change in CD spectra up to 100°C) [Pyrobaculum calidifontis]
Cloning: expression in Escherichia coli [Pyrobaculum calidifontis]

Eprintsev, A.; Gataullina, M.; Lyashchenko, M. Physicochemical and catalytic properties of NAD+-dependent malate dehydrogenase isoforms from maize mesophyll (2016), Appl. Biochem. Microbiol., 52, 366-370.
Organisms: Zea mays
Natural substrates and products: (S)-malate + NAD+ <=> oxaloacetate + NADH + H+; oxaloacetate + NADH + H+ <=> (S)-malate + NAD+
Substrates and products: the tetrameric MDH enzyme form has a higher affinity for NADH and oxaloacetate, and the dimeric has a higher affinity for NAD+ and malate
Cofactors: NAD+; NADH
Specific activity: 640 µmol/min/mg (purified native enzyme form 1, malate oxidation, pH 8.0, 25°C); 990 µmol/min/mg (purified native enzyme form 2, malate oxidation, pH 8.0, 25°C)
Function: metabolism (the enzyme is involved in the Krebs cycle (catabolism), glyoxylate and Hatch-Slack cycles, and malate metabolism, as well as other anabolic processes)
Source tissue: leaf; mesophyll
Subunits: dimer (2 * 31600, SDS-PAGE); tetramer (4 * 31600, SDS-PAGE)
Molecular weight: 31600 Da; 31600 Da (2 * 31600, SDS-PAGE); 63300 Da (enzyme form 2, gel fitration); 126600 Da (enzyme form 1, gel fitration)
pH optimum: 7.5-8.5 (oxaloacetate reduction); 8.5-9.5 (malate oxidation)
Temperature optimum: 25 °C (both reaction directions, assay at)
Purification: native tetrameric and dimeric MDH enzyme forms, 46 and 71fold, respectively, from mesophyll of maize leaves to homogeneity by ammonium sulfate fractionation, gel filtration, and anion excange chromatography

Dasika, S.K.; Vinnakota, K.C.; Beard, D.A. Determination of the catalytic mechanism for mitochondrial malate dehydrogenase (2015), Biophys. J., 108, 408-419.
Organisms: Homo sapiens
Reaction and mechanism: (S)-malate + NAD+ = oxaloacetate + NADH + H+ (an ordered bi-bi mechanism with coenzyme binding first followed by the binding of substrate is able to explain the kinetic data. The proposed mechanism is similar to, but not identical to, the mechanism determined for the cytoplasmic isoform, cMDH)
Natural substrates and products: (S)-malate + NAD+ <=> oxaloacetate + NADH + H+; oxaloacetate + NADH + H+ <=> (S)-malate + NAD+
Cofactors: NAD+; NADH
Inhibitors (-): 2-Thenoyltrifluoroacetone; ADP; AMP; aspartate; ATP; citrate; fumarate; oxaloacetate (at high concentrations)
KM: pH-dependent kinetic mechanism for mMDH, and kinetic modelling for mMDH-catalyzed oxidation of L-malate, detailed overview
Function: metabolism (malate dehydrogenase utilizes NAD/NADH as coenzyme to reversibly catalyze the oxidation/reduction of the malate/oxaloacetate. The mitochondrial isoenzyme (mMDH) catalyzes the oxidation of malate, and is the last step of the citric acid cycle, while the cytoplasmic isoenzyme (cMDH) primarily reduces oxaloacetate in the cytoplasm); physiological function (the mitochondrial isozyme is allosterically regulated by citrate)
Localisation: mitochondrion
Source tissue: heart
Subunits: homodimer (the dimer form dissociates to monomer at low enzyme concentration, and at low pH, and is active only in dimer form)
Molecular weight: 70000 Da (about)
pH optimum: 6.5 (NAD+ reduction); 9 (NADH oxidation)
Temperature optimum: 25 °C (assay at)

Dasika, S.K.; Vinnakota, K.C.; Beard, D.A. Characterization of the kinetics of cardiac cytosolic malate dehydrogenase and comparative analysis of cytosolic and mitochondrial isoforms (2015), Biophys. J., 108, 420-430.
Organisms: Homo sapiens
Reaction and mechanism: (S)-malate + NAD+ = oxaloacetate + NADH + H+ (an ordered bi-bi mechanism with coenzyme binding first followed by the binding of substrate is able to explain the kinetic data. The proposed mechanism is similar to, but not identical to, the mechanism determined for the mitochondrial isoform, mMDH)
Natural substrates and products: (S)-malate + NAD+ <=> oxaloacetate + NADH + H+; oxaloacetate + NADH + H+ <=> (S)-malate + NAD+
Cofactors: NAD+; NADH
KM: pH-dependent kinetic mechanism for cMDH, and kinetic modelling for cMDH-catalyzed oxidation of L-malate, detailed overview
Function: metabolism (malate dehydrogenase utilizes NAD/NADH as coenzyme to reversibly catalyze the oxidation/reduction of the malate/oxaloacetate. The mitochondrial isoenzyme (mMDH) catalyzes the oxidation of malate, and is the last step of the citric acid cycle, while the cytoplasmic isoenzyme (cMDH) primarily reduces oxaloacetate in the cytoplasm); the active loop on cMDH closing after sequential binding of NADH binding to the enzyme followed by the substrate
Localisation: cytosol
Source tissue: heart
pH optimum: 6.5 (NAD+ reduction); 9 (NADH oxidation)
Temperature optimum: 25 °C (assay at)

An, Y.; Cao, Y.; Xu, Y. Purification and characterization of the plastid-localized NAD-dependent malate dehydrogenase from Arabidopsis thaliana (2016), Biotechnol. Appl. Biochem., 63, 490-496.
Organisms: Arabidopsis thaliana
Natural substrates and products: (S)-malate + NAD+ <=> oxaloacetate + NADH + H+; oxaloacetate + NADH + H+ <=> (S)-malate + NAD+
Cofactors: NAD+; NADH
Metals and ions: Mn2+ (24% activation at 5 mM); poor effect by 5 mM of Mg2+ or Ca2+
Inhibitors (-): Cu2+ (complete inhibition at 5 mM); Fe3+ (complete inhibition at 5 mM); Zn2+ (42% inhibition at 5 mM)
KM: Michaelis-Menten kinetics; 0.324 mM for oxaloacetate (pH 7.5, 30°C, recombinant enzyme); 0.431 mM for NADH (pH 7.5, 30°C, recombinant enzyme)
Function: evolution (Arabidopsis thaliana contains 10 MDHs with only one single copy of MDH gene in the chloroplast, which is a plastidlocalized NAD-dependent MDH); physiological function (the plastid-localized NAD-dependent MDH is important for plant survival in a dark or shady environment under which plNAD-MDH replaces the inactive chloroplast NADP-MDH in the regeneration of NAD+ to produce ATP)
Localisation: chloroplast (the enzyme harbors a transit peptide of 80 amino acids at the N-terminus)
Subunits: homodimer (2 * 45600, full-length enzyme, SDS-PAGE, 2 * 36500, mature enzyme without transit peptide, SDS-PAGE and glutaraldehyde cross-linking of plNAD-MDH)
Molecular weight: 36500 Da; 45600 Da; 67000 Da (about, recombinant detagged mature enzyme, gel filtration)
pH optimum: 7.5
pH range: 5-10 (maximal activity at pH 7.5, 70% of maximal activity at pH 10.0, 40% at pH 7.0, 20% at pH 5.0, very low activity below pH 5.0 and above pH 10.0)
Temperature optimum: 30 °C (assay at)
Crystal structure: purified recombinant detagged enzyme, hanging drop vapor diffusion method, mixing of 0.0003 ml 6 mg/ml protein in 20 mM Tris-HCl, pH 8.0, 200 mM NaCl, and 10% glycerol, with 0.0003 ml of reservoir solution containing 1.2 M sodium citrate tribasic dihydrate, pH 7.0, 20°C, method optimization, X-ray diffraction structure determination and analysis
Cloning: gene mdh, sequence comparisons, recombinant expression of N-terminally His-Sumo-tagged enzyme in Escherichia coli stain BL21 (DE3)
Purification: recombinant His-Sumo-tagged enzyme from Escherichia coli stain BL21 (DE3) by nickel affinity chromatography, proteolytic cleavage of the His-Sumo tag, ultrafiltration, and gel filtration

Mundaca-Uribe, R.; Valencia-Munoz, D.; Castillo Felices, R.; Hinojosa, J.; Bustos, M.; Pena-Farfal, C. Bienzymatic biosensor for malic acid based on malate dehydrogenase and transaminase immobilized onto a glassy carbon powder/carbon nanotubes/NAD+ composite electrode (2016), Electroanalysis, 28, 1-7.
Organisms: Sus scrofa
Natural substrates and products: (S)-malate + NAD+ <=> oxaloacetate + NADH + H+
Cofactors: NAD+
Source tissue: commercial preparation; heart
Variants: construction of a bienzymatic biosensor for malic acid based on malate dehydrogenase and transaminase immobilized onto a glassy carbon powder/carbon nanotubes/NAD+ composite electrode. In order to shift the conversion of malate to oxaloacetate, a reaction to convert oxaloacetate to L-aspartate is coupled to the main reaction, by reacting it with glutamic acid in the presence of glutamate oxaloacetate transaminase, GOT. The main reaction shifts to products, thus promoting the conversion of malate, thereby generating NADH, pH 10.0. Method overview
Application: diagnostics (the enzyme can be used in a biosensor for malic acid detection in fruit juices, based on malate dehydrogenase (MDH), and glutamate oxaloacetate transaminase (GOT) in a powder vitreous carbon, carbon nanotubes and mineral oil, composite matrix)

Takahashi-Iniguez, T.; Aburto-Rodriguez, N.; Vilchis-Gonzalez, A.; Flores, M. Function, kinetic properties, crystallization, and regulation of microbial malate dehydrogenase (2016), J. Zhejiang Univ. Sci. B, 17, 247-261.
Organisms: Aeropyrum pernix, Archaeoglobus fulgidus, Bacillus subtilis, Bacillus subtilis B1, Corynebacterium glutamicum, Escherichia coli, Glaesserella parasuis, Haloarcula marismortui, Helicobacter pylori, Kitasatospora aureofaciens, Methanocaldococcus jannaschii, Methanothermobacter thermautotrophicus, Nitrosomonas europaea, Pseudomonas stutzeri, Streptomyces coelicolor, uncultured bacterium, uncultured bacterium MPOB
Natural substrates and products: (S)-malate + NAD+ <=> oxaloacetate + NADH + H+ [Haloarcula marismortui, Bacillus subtilis, Escherichia coli, Methanothermobacter thermautotrophicus, Pseudomonas stutzeri, Nitrosomonas europaea, Corynebacterium glutamicum, Streptomyces coelicolor, Helicobacter pylori, Kitasatospora aureofaciens, Methanocaldococcus jannaschii, Archaeoglobus fulgidus, uncultured bacterium, Glaesserella parasuis, Aeropyrum pernix, uncultured bacterium MPOB, Bacillus subtilis B1]; oxaloacetate + NADH + H+ <=> (S)-malate + NAD+ [Haloarcula marismortui, Bacillus subtilis, Escherichia coli, Methanothermobacter thermautotrophicus, Pseudomonas stutzeri, Nitrosomonas europaea, Corynebacterium glutamicum, Streptomyces coelicolor, Helicobacter pylori, Kitasatospora aureofaciens, Methanocaldococcus jannaschii, Archaeoglobus fulgidus, uncultured bacterium, Glaesserella parasuis, Aeropyrum pernix, uncultured bacterium MPOB, Bacillus subtilis B1]
Substrates and products: the dual specificity for the cofactor results from alanine at position 53 in Methanobacterium jannaschii [Methanocaldococcus jannaschii]
Cofactors: NAD+ [Haloarcula marismortui, Bacillus subtilis, Methanothermobacter thermautotrophicus, Pseudomonas stutzeri, Nitrosomonas europaea, Corynebacterium glutamicum, Streptomyces coelicolor, Helicobacter pylori, Kitasatospora aureofaciens, Methanocaldococcus jannaschii, Archaeoglobus fulgidus, uncultured bacterium, Glaesserella parasuis, Aeropyrum pernix]; NAD+ (the ribose from NAD+ interacts with residues Gly10, Gly11, Ile12, Gly78, Val79, Asn119, Tyr33, Asp34, Ala77, Ile97, Leu101, Ser76, Ile117, Val146, and Met227) [Escherichia coli]; NADH [Haloarcula marismortui, Bacillus subtilis, Escherichia coli, Methanothermobacter thermautotrophicus, Pseudomonas stutzeri, Nitrosomonas europaea, Corynebacterium glutamicum, Streptomyces coelicolor, Helicobacter pylori, Kitasatospora aureofaciens, Methanocaldococcus jannaschii, Archaeoglobus fulgidus, uncultured bacterium, Glaesserella parasuis, Aeropyrum pernix]
Activators (+): L-malate (at over 00.18 mM) [Pseudomonas stutzeri]; NaCl (activates at 3 M) [Haloarcula marismortui]
Inhibitors (-): (S)-malate (at 1 mM) [Methanothermobacter thermautotrophicus]; 2-oxoglutarate [Pseudomonas stutzeri]; ADP [Pseudomonas stutzeri]; Ag+ [Pseudomonas stutzeri]; Citric acid [Pseudomonas stutzeri]; Cu2+ [Pseudomonas stutzeri]; Fe2+ [Streptomyces coelicolor]; L-malate (MDH activity is strongly inhibited by excess of L-malate) [Streptomyces coelicolor]; NAD+ (MDH activity is inhibited by 0.5 mM NADH) [Methanothermobacter thermautotrophicus]; NAD+ [Pseudomonas stutzeri]; NADH (MDH activity is strongly inhibited by excess of oxaloacetate and NADH) [Aeropyrum pernix, Bacillus subtilis, Escherichia coli, Glaesserella parasuis, Haloarcula marismortui, Helicobacter pylori, Kitasatospora aureofaciens, Nitrosomonas europaea, uncultured bacterium]; NADH (MDH activity is strongly inhibited by excess of oxaloacetate and NADH, over 2 mM) [Archaeoglobus fulgidus]; NADH (MDH activity is strongly inhibited by excess of oxaloacetate and NADH over 1 mM) [Corynebacterium glutamicum]; NADH (MDH activity is inhibited by over 200 mM NADH) [Methanothermobacter thermautotrophicus]; oxalic acid (inhibits L-malate oxidation reaction) [Pseudomonas stutzeri]; oxaloacetate (MDH activity is strongly inhibited by excess of oxaloacetate and NADH) [Aeropyrum pernix, Bacillus subtilis, Escherichia coli, Glaesserella parasuis, Haloarcula marismortui, Helicobacter pylori, Kitasatospora aureofaciens, Nitrosomonas europaea]; oxaloacetate (MDH activity is strongly inhibited by excess of oxaloacetate and NADH, overv 2 mM) [Archaeoglobus fulgidus]; oxaloacetate (MDH activity is strongly inhibited by excess of oxaloacetate and NADH over 1 mM) [Corynebacterium glutamicum]; oxaloacetate [Methanothermobacter thermautotrophicus]; oxaloacetate (MDH activity is inhibited at 0.33 mM) [Pseudomonas stutzeri]; oxaloacetate (MDH activity is strongly inhibited by excess of oxaloacetate) [Streptomyces coelicolor]; oxaloacetate (MDH activity is inhibited by over 250 mM oxaloacetate) [uncultured bacterium]; Zn2+ [Streptomyces coelicolor]
KM: Michaelis-Menten kinetics [Haloarcula marismortui, Bacillus subtilis, Escherichia coli, Methanothermobacter thermautotrophicus, Pseudomonas stutzeri, Nitrosomonas europaea, Corynebacterium glutamicum, Streptomyces coelicolor, Helicobacter pylori, Kitasatospora aureofaciens, Archaeoglobus fulgidus, uncultured bacterium, Glaesserella parasuis, Aeropyrum pernix]; 0.0001 mM for oxaloacetate (pH and temperature not specified in the publication with NAD+) [Kitasatospora aureofaciens]; 0.00012 mM for (S)-malate (pH and temperature not specified in the publication) [Escherichia coli]; 0.00087 mM for NAD+ (pH and temperature not specified in the publication) [Escherichia coli]; 0.014 mM for NADH (pH and temperature not specified in the publication) [Bacillus subtilis]; 0.0165 mM for NADH (pH and temperature not specified in the publication) [Glaesserella parasuis]; 0.0189 mM for oxaloacetate (pH and temperature not specified in the publication) [Streptomyces coelicolor]; 0.02 mM for oxaloacetate (pH and temperature not specified in the publication) [Nitrosomonas europaea]; 0.022 mM for NADH (pH and temperature not specified in the publication) [Nitrosomonas europaea]; 0.022 mM for oxaloacetate (pH and temperature not specified in the publication) [Bacillus subtilis]; 0.024 mM for NAD+ (pH and temperature not specified in the publication) [Nitrosomonas europaea]; 0.024 mM for NADH (pH and temperature not specified in the publication) [Archaeoglobus fulgidus]; 0.03 mM for NADH (pH and temperature not specified in the publication) [uncultured bacterium]; 0.03 mM for oxaloacetate (pH and temperature not specified in the publication) [Methanothermobacter thermautotrophicus]; 0.032 mM for oxaloacetate (pH and temperature not specified in the publication) [Pseudomonas stutzeri]; 0.036 mM for NADH (pH and temperature not specified in the publication) [Pseudomonas stutzeri]; 0.043 mM for oxaloacetate (pH and temperature not specified in the publication) [Archaeoglobus fulgidus]; 0.05 mM for oxaloacetate (pH and temperature not specified in the publication) [uncultured bacterium]; 0.063 mM for (S)-malate (at 0.08-0.18 mM, pH and temperature not specified in the publication) [Pseudomonas stutzeri]; 0.065 mM for NADH (pH and temperature not specified in the publication) [Helicobacter pylori]; 0.072 mM for oxaloacetate (pH and temperature not specified in the publication) [Glaesserella parasuis]; 0.083 mM for NADH (pH and temperature not specified in the publication) [Streptomyces coelicolor]; 0.085 mM for NADH (pH and temperature not specified in the publication) [Kitasatospora aureofaciens]; 0.09 mM for NAD+ (pH and temperature not specified in the publication) [Methanothermobacter thermautotrophicus]; 0.09 mM for NADH (pH and temperature not specified in the publication) [Methanothermobacter thermautotrophicus]; 0.1 mM for NAD+ (pH and temperature not specified in the publication) [Bacillus subtilis]; 0.117 mM for NAD+ (pH and temperature not specified in the publication) [Glaesserella parasuis]; 0.12 mM for (S)-malate (pH and temperature not specified in the publication) [Aeropyrum pernix]; 0.128 mM for oxaloacetate (pH and temperature not specified in the publication) [Helicobacter pylori]; 0.15 mM for NAD+ (pH and temperature not specified in the publication) [Streptomyces coelicolor]; 0.161 mM for NAD+ (pH and temperature not specified in the publication) [Helicobacter pylori]; 0.177 mM for (S)-malate (pH and temperature not specified in the publication) [Helicobacter pylori]; 0.26 mM for (S)-malate (pH and temperature not specified in the publication) [Bacillus subtilis]; 0.27 mM for NAD+ (pH and temperature not specified in the publication) [Kitasatospora aureofaciens]; 0.34 mM for NAD+ (pH and temperature not specified in the publication) [Pseudomonas stutzeri]; 0.4 mM for (S)-malate (pH and temperature not specified in the publication) [Methanothermobacter thermautotrophicus]; 0.49 mM for (S)-malate (pH and temperature not specified in the publication) [Streptomyces coelicolor]
KM: 0.55 mM for (S)-malate (pH and temperature not specified in the publication) [Glaesserella parasuis]; 0.67 mM for (S)-malate (at 0.18-10.0 mM, pH and temperature not specified in the publication) [Pseudomonas stutzeri]; 0.87 mM for NAD+ (pH and temperature not specified in the publication) [Aeropyrum pernix]; 1.1 mM for NAD+ (pH and temperature not specified in the publication) [uncultured bacterium]; 4 mM for (S)-malate (pH and temperature not specified in the publication) [uncultured bacterium]; 5 mM for (S)-malate (pH and temperature not specified in the publication) [Nitrosomonas europaea]; 9 mM for (S)-malate (pH and temperature not specified in the publication) [Kitasatospora aureofaciens]
Function: evolution (MDH is a ubiquitous enzyme found in prokaryotic and eukaryotic organisms. The enzyme belongs to the superfamily of 2-ketoacid NAD(P)+-dependent dehydrogenases. MDH has diverged into two distinct phylogenetic groups. One group includes cytoplasmic MDH, chloroplast MDH, and MDH from Thermus flavus. The other group includes MDHs that are similar to lactate dehydrogenase (LDH). Structure comparisons, the MDHs are mostly dimeric or tetrameric, overview) [Kitasatospora aureofaciens]; evolution (MDH is a ubiquitous enzyme found in prokaryotic and eukaryotic organisms. The enzyme belongs to the superfamily of 2-ketoacid NAD(P)+-dependent dehydrogenases. MDH has diverged into two distinct phylogenetic groups. One group includes cytoplasmic MDH, chloroplast MDH, and MDH from Thermus flavus; the other group includes MDHs that are similar to lactate dehydrogenase (LDH). Structure comparisons, the MDHs are mostly dimeric or tetrameric, overview) [Haloarcula marismortui, Bacillus subtilis, Escherichia coli, Methanothermobacter thermautotrophicus, Pseudomonas stutzeri, Nitrosomonas europaea, Corynebacterium glutamicum, Streptomyces coelicolor, Helicobacter pylori, Methanocaldococcus jannaschii, Archaeoglobus fulgidus, uncultured bacterium, Glaesserella parasuis, Aeropyrum pernix]; physiological function (regulation of MDH activity, overview) [Haloarcula marismortui, Bacillus subtilis, Methanothermobacter thermautotrophicus, Pseudomonas stutzeri, Nitrosomonas europaea, Corynebacterium glutamicum, Streptomyces coelicolor, Helicobacter pylori, Kitasatospora aureofaciens, Methanocaldococcus jannaschii, Archaeoglobus fulgidus, uncultured bacterium, Glaesserella parasuis, Aeropyrum pernix]
Expression: down-regulated (the enzyme expression is downregulated by the aerobic respiration control protein (ArcA), particularly under anaerobic conditions) [Escherichia coli]; transcriptional regulation of mdh gene, overview [Haloarcula marismortui, Bacillus subtilis, Methanothermobacter thermautotrophicus, Pseudomonas stutzeri, Nitrosomonas europaea, Corynebacterium glutamicum, Streptomyces coelicolor, Helicobacter pylori, Kitasatospora aureofaciens, Methanocaldococcus jannaschii, Archaeoglobus fulgidus, uncultured bacterium, Glaesserella parasuis, Aeropyrum pernix]
Source tissue: increased enzyme content in cells grown on acid media [Escherichia coli]
Subunits: oligomeric states of MDHs, overview [Haloarcula marismortui, Bacillus subtilis, Methanothermobacter thermautotrophicus, Pseudomonas stutzeri, Nitrosomonas europaea, Corynebacterium glutamicum, Streptomyces coelicolor, Helicobacter pylori, Kitasatospora aureofaciens, Archaeoglobus fulgidus, uncultured bacterium, Glaesserella parasuis, Aeropyrum pernix]
Crystal structure: crystal structure determination and analysis [Escherichia coli]
Cloning: gene mdh [Haloarcula marismortui, Bacillus subtilis, Methanothermobacter thermautotrophicus, Pseudomonas stutzeri, Nitrosomonas europaea, Corynebacterium glutamicum, Streptomyces coelicolor, Helicobacter pylori, Kitasatospora aureofaciens, Methanocaldococcus jannaschii, Archaeoglobus fulgidus, uncultured bacterium, Glaesserella parasuis, Aeropyrum pernix]

Enzyme: EC 1.1.1.37: (S)-malate dehydrogenase (NAD+, oxaloacetate-forming).
Richard 2000, Protein: mdh (Q07841) [Haloarcula marismortui, Haloarcula marismortui DSM 3752]
Madern 1995, Protein: mdh (Q07841) [Haloarcula marismortui, Haloarcula marismortui DSM 3752]
Madern 1995, Names used: MalDH [Haloarcula marismortui]
Irimia 2003, Protein: mdh (Q07841) [Haloarcula marismortui, Haloarcula marismortui DSM 3752]
Tehei 2001, Names used: HmMalDH
Gharib 2016, Protein: mdh (A3MWU9) [Pyrobaculum calidifontis, Pyrobaculum calidifontis JCM 11548]
Gharib 2016, Names used: Pcal_1699 [Pyrobaculum calidifontis]
Eprintsev 2016, Names used: MDH; NAD+-dependent malate dehydrogenase
Dasika 2015a, Protein: MDH2 (P40926)
Dasika 2015a, Names used: MDH2; mitochondrial malate dehydrogenase; mMDH
Dasika 2015b, Protein: MDH1 (P40925)
Dasika 2015b, Names used: cMDH; cytosolic malate dehydrogenase; Mdh1
An 2016, Protein: At3g47520 (Q9SN86)
An 2016, Names used: MDH; NAD-dependent malate dehydrogenase; plastid-localized NAD-dependent MDH; plNAD-MDH
Mundaca-Uribe 2016, Names used: malate dehydrogenase
Takahashi-Iniguez 2016, Protein: a syntropic propionate-oxidizing strain [uncultured bacterium, uncultured bacterium MPOB]
Takahashi-Iniguez 2016, Names used: L-malate:NAD oxidoreductase [Haloarcula marismortui, Bacillus subtilis, Escherichia coli, Methanothermobacter thermautotrophicus, Pseudomonas stutzeri, Nitrosomonas europaea, Corynebacterium glutamicum, Streptomyces coelicolor, Helicobacter pylori, Kitasatospora aureofaciens, Methanocaldococcus jannaschii, Archaeoglobus fulgidus, uncultured bacterium, Glaesserella parasuis, Aeropyrum pernix]; MDH [Haloarcula marismortui, Bacillus subtilis, Escherichia coli, Methanothermobacter thermautotrophicus, Pseudomonas stutzeri, Nitrosomonas europaea, Corynebacterium glutamicum, Streptomyces coelicolor, Helicobacter pylori, Kitasatospora aureofaciens, Methanocaldococcus jannaschii, Archaeoglobus fulgidus, uncultured bacterium, Glaesserella parasuis, Aeropyrum pernix]; NAD+-dependent malate dehydrogenase [Haloarcula marismortui, Bacillus subtilis, Escherichia coli, Methanothermobacter thermautotrophicus, Pseudomonas stutzeri, Nitrosomonas europaea, Corynebacterium glutamicum, Streptomyces coelicolor, Helicobacter pylori, Kitasatospora aureofaciens, Archaeoglobus fulgidus, uncultured bacterium, Glaesserella parasuis, Aeropyrum pernix]; NADP+-dependent malate dehydrogenase [Methanocaldococcus jannaschii]